EC 3.1.1.20: tannase (BRENDA) (part 5 of 13)
Reaction: digallate + H2O = 2 gallate

Inhibitors (-) (continued):
- Benzene (98% residual activity at 5% (v/v)); Aspergillus heteromorphus [Chhokar 2010b]
- benzoic acid (83.1% residual activity at 1 mM); Aspergillus heteromorphus [Chhokar 2010b]
- beta-mercaptoethanol; Talaromyces variabilis, Aspergillus awamori [Sharma 2007, Beena 2010]
- beta-mercaptoethanol (1 mM inhibits activity by 85%); Lactiplantibacillus plantarum [Curiel 2009]
- beta-mercaptoethanol (37.07% residual activity at 20 mM); Aspergillus nidulans [Goncalves 2011]
- beta-mercaptoethanol (59.4% residual activity at 1 mM); Aspergillus heteromorphus [Chhokar 2010b]
- beta-mercaptoethanol (63% residual activity at 1 mM); uncultured bacterium [Yao 2011]
- beta-mercaptoethanol (about 10% residual activity at 1 mM); Lactiplantibacillus plantarum [Jimenez 2014a]
- Bromoacetic acid; Talaromyces variabilis [Sharma 2007]
- Bromoacetic acid (53.3% residual activity at 1 mM); Talaromyces variabilis [Sharma 2008]
- butanol (at 1% v/v); Aspergillus fumigatus [Cavalcanti 2018]
- Ca2+; Aspergillus niger, Aspergillus foetidus, Rhizopus arrhizus, Bacillus subtilis [Aguilar 2001, Sabu 2005, Mukherjee 2006, Jana 2014, Yao 2014b, Liu 2018]
- Ca2+ (0.84% residual activity at 20 mM); Aspergillus awamori [Beena 2010]
- Ca2+ (10% inhibition at 1 mM); Bacillus pumilus [Liang 2020]
- Ca2+ (58% inhibition at 20 mM, noncompetitive); Aspergillus niger [Bhardwaj 2003]
- Ca2+ (7% inhibition of tannase produced under submerged fermentation at 1 mM); Aspergillus niger [Renovato 2011]
- Ca2+ (88.7% residual activity at 1 mM); Lactiplantibacillus paraplantarum [Ueda 2014]
- Ca2+ (92.3% residual activity at 1 mM); Lactiplantibacillus pentosus [Ueda 2014]
- Ca2+ (98.3% residual activity at 1 mM); Lactiplantibacillus plantarum [Ueda 2014]
- Ca2+ (slight competitive inhibition at 1 mM, 86.6% remaining activity); Rhizopus arrhizus [Kar 2003]
- CaCl2 (noncompetitive); Aspergillus sp. [Li 2006]
- carbon tetrachloride (complete inactivation); Talaromyces variabilis [Sharma 2007]
- Cd2+; Blastobotrys adeninivorans, Hypocreales sp. [Yao 2014b]
- Cd2+ (11.82% residual activity at 20 mM); Aspergillus awamori [Beena 2010]
- Cd2+ (45% inhibition, at 30°C in sodium citrate buffer, pH 6.0); Blastobotrys adeninivorans [Boeer 2009]
- Cd2+ (55% inhibition at 20 mM, noncompetitive); Aspergillus niger [Bhardwaj 2003]
- Cd2+ (57% residual activity at 5 mM); Aspergillus heteromorphus [Chhokar 2010b]
- Cd2+ (inhibits both isozymes TAH I and TAH II); Hypocreales sp. [Kasieczka-Burnecka 2007]
- chloroform (completely inhibits activity); Aspergillus awamori [Chhokar 2010a]
- Co2+; Aspergillus niger, Bacillus subtilis, Rhodococcus sp., Hypocreales sp., Aspergillus fumigatus [Aguilar 2001, Jana 2014, Yao 2014b, Cavalcanti 2018]
- Co2+ (25% inhibition at 10 mM); Aspergillus oryzae [Abdel-Naby 2016]
- Co2+ (32% inhibition at 1 mM); Kluyveromyces marxianus [Mahmoud 2018]
- Co2+ (39.06% residual activity at 20 mM); Aspergillus awamori [Beena 2010]
- Co2+ (56% inhibition at 1 mM); Bacillus pumilus [Liang 2020]
- Co2+ (87.6% residual activity at 1 mM); Aspergillus heteromorphus [Chhokar 2010b]
- Co2+ (at 1 mM inhibits by 71.14%); Aspergillus awamori [Chhokar 2010a]
- Co2+ (competitive inhibitor); Fusarium subglutinans [Hamdy 2008]
- Co2+ (complete inhibition at 1 mM); Rhizopus arrhizus [Kar 2003]
- Co2+ (inhibits both isozymes TAH I and TAH II); Hypocreales sp. [Kasieczka-Burnecka 2007]
- CO32-; Rhizopus arrhizus, Hypocreales sp. [Kar 2003, Yao 2014b]
- CO32- (inhibits both isozymes TAH I and TAH II); Hypocreales sp. [Kasieczka-Burnecka 2007]
- Cr2+ (52% residual activity at 1 mM); uncultured bacterium [Yao 2011]
- Cu2+; Aspergillus fischeri, Aspergillus flavus, Aspergillus japonicus, Aspergillus niger, Aspergillus oryzae, Aspergillus foetidus, Rhizopus arrhizus, Bacillus subtilis, Enterobacter cloacae, Escherichia coli, Rhodococcus sp., Aspergillus ochraceus, Blastobotrys adeninivorans, Hypocreales sp. [Aguilar 2001, Sabu 2005, Mukherjee 2006, Jana 2014, Yao 2014b, Liu 2018]
- Cu2+ (10.58% residual activity at 20 mM); Aspergillus awamori [Beena 2010]
- Cu2+ (41% inhibition of tannase produced under solid-state fermentation at 1 mM); Aspergillus niger [Renovato 2011]
- Cu2+ (51% inhibition, at 30°C in sodium citrate buffer, pH 6.0); Blastobotrys adeninivorans [Boeer 2009]
- Cu2+ (53% inhibition at 10 mM); Aspergillus oryzae [Abdel-Naby 2016]
- Cu2+ (75% inhibition at 1 mM); Bacillus pumilus [Liang 2020]
- Cu2+ (at 1 mM inhibits by 51.21%); Aspergillus awamori [Chhokar 2010a]
- Cu2+ (ca. 20% inhibition after 60 min of incubation at 30°C and pH 5); Aspergillus niger [Mata-Gomez 2009]
- Cu2+ (competitive inhibitor); Fusarium subglutinans [Hamdy 2008]
- Cu2+ (inhibits both isozymes TAH I and TAH II); Hypocreales sp. [Kasieczka-Burnecka 2007]
- Cu2+ (mild inhibitory effect); Aspergillus niger [Yao 2014b]
- Cu2+ 5 mM, 39% inhibition; Perenniporia fraxinea [Kim 2019]
- CuSO4; Aspergillus fumigatus [Cavalcanti 2018]
- cyanamide; Talaromyces variabilis [Sharma 2007]
- cyanamide (61.7% residual activity at 1 mM); Talaromyces variabilis [Sharma 2008]
- cysteine 38% inhibition at 1 mM; Paecilomyces variotii [Battestin 2007a]
- D-glucose (slightly stimulating, inhibits intracellular enzyme production at concentrations above 0.05% w/v, and extracellular enzyme production above 0.1% w/v); Aspergillus aculeatus [Banerjee 2001]
- diisopropylfluorophosphate (83% inhibition); Aspergillus niger [Barthomeuf 1994]
- diisopropylfluorophosphate (DFP, inhibition is not immediate, but requires a period of preincubation of the enzyme. 1 mol of 32P of DFP is incorporated into 1 mol of enzyme to give complete inhibition, suggest that the enzyme contains one essential serine per mol enzyme, a typical serine enzyme); Aspergillus flavus [Yamada 1968b]
- dithiothreitol (54.1% residual activity at 1 mM); Talaromyces variabilis [Sharma 2008]
- dithiothreitol (displays inhibitory properties at higher concentrations of 1.0% to 5.0% (v/v)); Aspergillus awamori [Beena 2010]
- DMSO; Lactiplantibacillus plantarum [Jana 2014]
- DMSO (1 mM, 19% remaining activity); Rhizopus arrhizus [Kar 2003]
- DMSO (inhibits by 35% at 20%); Staphylococcus lugdunensis [Chaitanyakumar 2016]
- DMSO (most potent inhibitor); Bacillus subtilis [Jana 2014]
- DTT; Talaromyces variabilis [Sharma 2007]
- EDTA; Aspergillus fischeri, Aspergillus flavus, Aspergillus japonicus, Aspergillus niger, Aspergillus oryzae, Aspergillus foetidus, Rhizopus arrhizus, Escherichia coli [Aguilar 2001, Mukherjee 2006, Jana 2014, Liu 2018]
- EDTA (1 mM, 30% remaining activity); Rhizopus arrhizus [Kar 2003]
- EDTA (15% inhibition at 1%); Staphylococcus lugdunensis [Chaitanyakumar 2016]
- EDTA (25.89% residual activity at 20 mM); Aspergillus nidulans [Goncalves 2011]
- EDTA (35% inhibition at 1 mM); Aspergillus heteromorphus [Chhokar 2010b]
- EDTA (5 mM EDTA is completely inhibitory for tannase activity); Aspergillus awamori [Yao 2014b]
- EDTA (80% residual activity at 1 mM); Streptococcus gallolyticus [Jimenez 2014b]
- EDTA (86% residual activity at 1 mM); uncultured bacterium [Yao 2011]
- EDTA (95% remaining activity after 3 days at a concentration of 10 mM, pH 7.2, 0.1 M phosphate buffer); Candida sp. (in: Saccharomycetales) [Aoki 1976b]
- EDTA (about 30% residual activity at 1 mM); Lactiplantibacillus plantarum [Jimenez 2014a]
- EDTA (activity is completely lost, when the enzyme is dialyzed against 0.025 M EDTA); Aspergillus oryzae [Iibuchi 1968]
- EDTA (at 0.01% of concentration 22% inhibition after 5 min and at 0.1% of concentration 19% inhibition after 60 min at 30°C); Aspergillus niger [Mata-Gomez 2009]
- EDTA (at 1 mM); Aspergillus fumigatus [Cavalcanti 2018]
- EDTA (complete inhibition at 5 mM); Aspergillus awamori [Mahapatra 2005]
- EDTA (the enzyme is partially inhibited by but not significantly affected (87.8% residual activity at 1 mM)); Lactiplantibacillus paraplantarum [Ueda 2014]
- EDTA (the enzyme is partially inhibited by but not significantly affected (97.6% residual activity at 1 mM)); Lactiplantibacillus plantarum [Ueda 2014]
- EDTA 38% inhibition at 1 mM; Paecilomyces variotii [Battestin 2007a]
- ethanol; Talaromyces variabilis [Sharma 2007]
- ethanol (80.2% residual activity at 5% (v/v)); Aspergillus heteromorphus [Chhokar 2010b]
- ethanol (at 1% v/v); Aspergillus fumigatus [Cavalcanti 2018]
- ethanol (at 60% of concentration, completely inhibits activity at 30°C); Aspergillus niger [Mata-Gomez 2009]
- ethanol (inhibits by 48.84% initially, thereafter complete loss in the enzyme activity at 40% and 60%); Aspergillus awamori [Chhokar 2010a]
- ethyl gallate (1 mM inhibits activity by 48%); Lactiplantibacillus plantarum [Curiel 2009]
- ethyl gallate (20% inhibition at 1 mM); Lactiplantibacillus plantarum [Rodriguez 2008]
- Fe2+; Aspergillus fischeri, Aspergillus flavus, Aspergillus japonicus, Aspergillus oryzae, Aspergillus niger, Bacillus subtilis, Enterobacter cloacae [Aguilar 2001, Sabu 2005, Jana 2014]
- Fe2+ (15% inhibition at 1 mM); Bacillus pumilus [Liang 2020]
- Fe2+ (22.5% residual activity at 1 mM); Lactiplantibacillus plantarum [Ueda 2014]
- Fe2+ (23.4% residual activity at 1 mM); Lactiplantibacillus pentosus [Ueda 2014]
- Fe2+ (24.1% residual activity at 1 mM); Lactiplantibacillus paraplantarum [Ueda 2014]
- Fe2+ (55% inhibition at 10 mM); Aspergillus oryzae [Abdel-Naby 2016]
- Fe2+ (63% inhibition of tannase produced under submerged fermentation at 1 mM); Aspergillus niger [Renovato 2011]
- Fe2+ (at 10 mM); Aspergillus fumigatus [Cavalcanti 2018]
- Fe2+ (inhibits at 5-10 mM); Staphylococcus lugdunensis [Chaitanyakumar 2016]
- Fe2+ 5 mM, 66% inhibition; Perenniporia fraxinea [Kim 2019]
- Fe3+; Aspergillus niger, Aspergillus foetidus, Rhizopus arrhizus, Bacillus subtilis, Escherichia coli, Rhodococcus sp., Hypocreales sp. [Aguilar 2001, Mukherjee 2006, Jana 2014, Yao 2014b]
- Fe3+ (35% inhibition, at 30°C in sodium citrate buffer, pH 6.0); Blastobotrys adeninivorans [Boeer 2009]
- Fe3+ (48% inhibition at 1 mM); Bacillus pumilus [Liang 2020]
- Fe3+ (85.74% residual activity at 1 mM); Aspergillus nidulans [Goncalves 2011]
- Fe3+ (at 1 mM inhibits by 76.89%); Aspergillus awamori [Chhokar 2010a]
- Fe3+ (at 10 mM); Aspergillus fumigatus [Cavalcanti 2018]
- Fe3+ (competitive inhibitor); Fusarium subglutinans [Hamdy 2008]
- Fe3+ (complete inhibition at 1 mM); Rhizopus arrhizus [Kar 2003]
- Fe3+ (highly inhibited by Fe3+); Aspergillus niger [Yao 2014b]
- Fe3+ (inhibits at 5-10 mM); Staphylococcus lugdunensis [Chaitanyakumar 2016]
- Fe3+ (inhibits both isozymes TAH I and TAH II); Hypocreales sp. [Kasieczka-Burnecka 2007]
- Fe3+ (more than 40% inhibition after 5 min and 60 min of incubation at 30°C and pH 5); Aspergillus niger [Mata-Gomez 2009]
- formaldehyde (51.5% inhibition at 20% after 60 min at 30°C); Aspergillus niger [Mata-Gomez 2009]
- formaldehyde (complete inactivation); Talaromyces variabilis [Sharma 2007]
- gallate (inhibits the enzymatic hydrolysis of propyl gallate); Lactiplantibacillus plantarum [Fernandez-Lorente 2011]
- gallic acid (82.1% residual activity at 1 mM); Aspergillus heteromorphus [Chhokar 2010b]
- gallic acid (activates at a concentration up to 0.005 mM, at higher concentration it inhibits the propyl gallate synthesis reaction); Aspergillus niger [Yu 2007]
- gallic acid (competitive inhibition using gallic acid as substrate); Blastobotrys adeninivorans [Boeer 2009]
- gallic acid (competitive; i.e. 3,4,5-trihydroxybenzoic acid); Aspergillus oryzae [Iibuchi 1972]
- glutathione; Hypocreales sp. [Yao 2014b]
- H2O2 (H2O2 concentrations of less than 2% and higher than 10% lead to a decline in enzyme activity); Aspergillus awamori [Beena 2010]
- heptane; Talaromyces variabilis [Sharma 2007]
- heptane (at 60% of concentration 95% inhibition after 60 min at 30°C); Aspergillus niger [Mata-Gomez 2009]
- Hg2+; Aspergillus foetidus, Rhizopus arrhizus, Bacillus subtilis, Lactiplantibacillus plantarum, Rhodococcus sp., Aspergillus ochraceus, Hypocreales sp. [Mukherjee 2006, Jana 2014, Yao 2014b]
- Hg2+ (1 mM inhibits activity by 78%); Lactiplantibacillus plantarum [Curiel 2009]
- Hg2+ (53.02% residual activity at 20 mM); Aspergillus awamori [Beena 2010]
- Hg2+ (56% residual activity at 5 mM); Aspergillus heteromorphus [Chhokar 2010b]
- Hg2+ (57% inhibition at 1 mM); Kluyveromyces marxianus [Mahmoud 2018]
- Hg2+ (6% residual activity at 1 mM); Streptococcus gallolyticus [Jimenez 2014b]
- Hg2+ (66% inhibition at 1 mM); Lactiplantibacillus plantarum [Rodriguez 2008]
- Hg2+ (73% inhibition at 10 mM); Aspergillus oryzae [Abdel-Naby 2016]
- Hg2+ (competitive inhibition at 1 mM, 13.8% remaining activity); Rhizopus arrhizus [Kar 2003]
- Hg2+ (complete inhibition at 1 mM); uncultured bacterium, Lactiplantibacillus plantarum [Yao 2011, Jimenez 2014a]
- Hg2+ (complete inhibition of the free enzyme at 1 mM, the immobilized enzyme shows 93.7% residual activity at 1 mM); uncultured bacterium [Yao 2014a]
- Hg2+ (efficient inhibitor); Lactiplantibacillus plantarum [Ren 2013]
- Hg2+ (inhibits both isozymes TAH I and TAH II); Hypocreales sp. [Kasieczka-Burnecka 2007]
- iodoacetic acid; Talaromyces variabilis [Sharma 2007]
- iodoacetic acid (48% residual activity at 1 mM); Talaromyces variabilis [Sharma 2008]
- iso-amylalcohol (inhibits by 35% at 20%); Staphylococcus lugdunensis [Chaitanyakumar 2016]
- Isoamylalcohol (completely inhibits activity); Aspergillus awamori [Chhokar 2010a]
- Isopropanol (96.3% residual activity at 5% (v/v)); Aspergillus heteromorphus [Chhokar 2010b]
- Isopropanol (at 1% v/v); Aspergillus fumigatus [Cavalcanti 2018]
- Isopropyl alcohol (completely inhibits activity); Aspergillus awamori [Chhokar 2010a]
- K+; Aspergillus niger, Bacillus subtilis, Hypocreales sp. [Renovato 2011, Jana 2014, Yao 2014b]
- K+ (56% inhibition at 1 mM); Bacillus pumilus [Liang 2020]
- K+ (58% inhibition at 1 mM); Kluyveromyces marxianus [Mahmoud 2018]
- K+ (69% residual activity at 1 mM); Streptococcus gallolyticus [Jimenez 2014b]
- K+ (73.3% residual activity at 5 mM); Aspergillus heteromorphus [Chhokar 2010b]
- K+ (inhibits at 5-10 mM); Staphylococcus lugdunensis [Chaitanyakumar 2016]
- K+ (inhibits both isozymes TAH I and TAH II); Hypocreales sp. [Kasieczka-Burnecka 2007]
- Li+ (3.07% residual activity at 20 mM); Aspergillus awamori [Beena 2010]
- mercuribenzoic acid (48.8% residual activity at 1 mM); Talaromyces variabilis [Sharma 2008]
- mercuric benzoic acid; Talaromyces variabilis [Sharma 2007]
- methanol (95.8% residual activity at 5% (v/v)); Aspergillus heteromorphus [Chhokar 2010b]
- methanol (inhibits by 56% at 20%); Staphylococcus lugdunensis [Chaitanyakumar 2016]
- methanol (initial inhibitory effect at 20% and 40%, original activity is regained at 60%); Aspergillus awamori [Chhokar 2010a]
- methyl gallate; Bacillus subtilis, Enterobacter cloacae [Jana 2014]
- Mg2+; Aspergillus fischeri, Aspergillus flavus, Aspergillus japonicus, Aspergillus niger, Aspergillus oryzae, Lactiplantibacillus plantarum [Aguilar 2001, Sabu 2005, Renovato 2011, Jana 2014, Yao 2014b, Liu 2018]
- Mg2+ (1 mM inhibits activity by 12%); Lactiplantibacillus plantarum [Curiel 2009]
- Mg2+ (10% inhibition at 1 mM); Kluyveromyces marxianus [Mahmoud 2018]
- Mg2+ (16% inhibition at 1 mM); Lactiplantibacillus plantarum [Rodriguez 2008]
- Mg2+ (33% inhibition at 20 mM, noncompetitive); Aspergillus niger [Bhardwaj 2003]
- Mg2+ (65% residual activity at 1 mM); Streptococcus gallolyticus [Jimenez 2014b]
- Mg2+ (7.03% residual activity at 20 mM); Aspergillus awamori [Beena 2010]
- Mg2+ (77.5% residual activity at 5 mM); Aspergillus heteromorphus [Chhokar 2010b]
- Mg2+ (96.7% residual activity at 1 mM); Lactiplantibacillus pentosus [Ueda 2014]
- Mg2+ (ca. 20% inhibition after 5 min of incubation at 30°C and pH 5); Aspergillus niger [Mata-Gomez 2009]
- Mg2+ (inhibits at 5-10 mM); Staphylococcus lugdunensis [Chaitanyakumar 2016]
- Mg2+ (slight reduction in activity in the presence of Mg2+); Aspergillus foetidus [Naidu 2008a]
- Mn2+; Aspergillus fischeri, Aspergillus flavus, Aspergillus japonicus, Aspergillus niger, Aspergillus oryzae, Aspergillus foetidus, Rhizopus arrhizus, Hypocreales sp. [Aguilar 2001, Sabu 2005, Mukherjee 2006, Renovato 2011, Yao 2014b]
- Mn2+ (10.18% residual activity at 20 mM); Aspergillus awamori [Beena 2010]
- Mn2+ (18% inhibition at 1 mM); Bacillus pumilus [Liang 2020]
- Mn2+ (54% inhibition at 20 mM, noncompetitive); Aspergillus niger [Bhardwaj 2003]
- Mn2+ (60% inhibition at 1 mM); Kluyveromyces marxianus [Mahmoud 2018]
- Mn2+ (75.6% residual activity at 1 mM); Lactiplantibacillus pentosus [Ueda 2014]
- Mn2+ (79% residual activity at 1 mM); Aspergillus heteromorphus [Chhokar 2010b]
- Mn2+ (87.6% residual activity at 1 mM); Lactiplantibacillus plantarum [Ueda 2014]
- Mn2+ (90% residual activity at 1 mM); uncultured bacterium [Yao 2011]
- Mn2+ (ca. 20% inhibition after 5 min of incubation at 30°C and pH 5); Aspergillus niger [Mata-Gomez 2009]
- Mn2+ (inhibits at 5-10 mM); Staphylococcus lugdunensis [Chaitanyakumar 2016]
- Mn2+ (inhibits both isozymes TAH I and TAH II); Hypocreales sp. [Kasieczka-Burnecka 2007]
- MnCl2; Aspergillus fumigatus [Cavalcanti 2018]
- Mo2+ (22.48% residual activity at 20 mM); Aspergillus awamori [Beena 2010]
- N-bromosuccinimide (73.9% residual activity at 1 mM); Aspergillus heteromorphus [Chhokar 2010b]
- N-bromosuccinimide 29% inhibition at 1 mM; Paecilomyces variotii [Battestin 2007a]
- N-ethylmaleimide; Talaromyces variabilis [Yao 2014b]
- N-ethylmaleimide (7% residual activity at 1 mM); Talaromyces variabilis [Sharma 2008]
- Na+ (30% inhibition at 1 mM); Kluyveromyces marxianus [Mahmoud 2018]
- Na+ (89.1% residual activity at 5 mM); Aspergillus heteromorphus [Chhokar 2010b]
- Na+ (activates by 10% at 1 mM, and inhibits at 5-10 mM); Staphylococcus lugdunensis [Chaitanyakumar 2016]
- NaCl; Aspergillus fumigatus [Cavalcanti 2018]
- NaCl (inhibits above 3 M); Aspergillus aculeatus [Banerjee 2001]
- NaCl (the enzyme retains 80% activity at 5 M); uncultured bacterium [Yao 2011]
- NEM (81% inhibition); Talaromyces variabilis [Sharma 2007]
- NH4Cl; Aspergillus fumigatus [Cavalcanti 2018]
- Ni2+; Aspergillus niger [Liu 2018]
- Ni2+ (47% inhibition at 1 mM); Bacillus pumilus [Liang 2020]
- no inhibition at 1 mM iodoacetamide; Paecilomyces variotii [Battestin 2007a]
- o-phenanthroline; Aspergillus fischeri, Aspergillus flavus, Aspergillus japonicus, Aspergillus niger, Aspergillus oryzae [Aguilar 2001]
- OH-; Rhizopus arrhizus [Kar 2003]
- Pb2+; Hypocreales sp. [Yao 2014b]
- Pb2+ (inhibits both isozymes TAH I and TAH II); Hypocreales sp. [Kasieczka-Burnecka 2007]
- petroleum ether; Talaromyces variabilis [Sharma 2007]
- phenyl boronic acid; Talaromyces variabilis [Sharma 2007]
- phenyl boronic acid (67.1% residual activity at 1 mM); Talaromyces variabilis [Sharma 2008]
- phenyl methyl sulphonyl fluoride (95% inhibition, at 30°C in sodium citrate buffer, pH 6.0); Blastobotrys adeninivorans [Boeer 2009]
- phenylmethylsulfonyl fluoride; Blastobotrys adeninivorans, Talaromyces variabilis [Yao 2014b]
- phenylmethylsulfonyl fluoride (28% residual activity at 1 mM); Talaromyces variabilis [Sharma 2008]
- phenylmethylsulfonyl fluoride (32% residual activity at 1 mM); uncultured bacterium [Yao 2011]
- phenylmethylsulfonyl fluoride (38% inhibition after 5 min of incubation at 30°C and pH 5, indicating the presence of a serine or cysteine residue in the catalytic site); Aspergillus niger [Mata-Gomez 2009]
- phenylmethylsulfonyl fluoride (81.2% residual activity at 1 mM); Lactiplantibacillus pentosus [Ueda 2014]
- phenylmethylsulfonyl fluoride (86.1% residual activity at 1 mM); Aspergillus heteromorphus [Chhokar 2010b]
- phenylmethylsulfonyl fluoride (the enzyme is partially inhibited by but not significantly affected (66.2% residual activity at 1 mM)); Lactiplantibacillus paraplantarum [Ueda 2014]
- phenylmethylsulfonyl fluoride (the enzyme is partially inhibited by but not significantly affected (83.2% residual activity at 1 mM)); Lactiplantibacillus plantarum [Ueda 2014]
- PMSF; Aspergillus flavus, Aspergillus niger, Cryphonectria parasitica [Aguilar 2001]
- PMSF (72% inhibition); Talaromyces variabilis [Sharma 2007]
- propyl gallate; Bacillus subtilis, Enterobacter cloacae [Jana 2014]
- propyl gallate (85.1% residual activity at 1 mM); Aspergillus heteromorphus [Chhokar 2010b]
- pyrogallol; Bacillus subtilis, Enterobacter cloacae [Jana 2014]
- pyrogallol (95% residual activity at 1 mM); Aspergillus heteromorphus [Chhokar 2010b]
- pyrogallol (competitive; i.e. pyrogallol); Aspergillus oryzae [Iibuchi 1972]
- S2O82-; Rhizopus arrhizus [Kar 2003]
- SDS; Enterobacter cloacae, Hypocreales sp. [Jana 2014, Yao 2014b]
- SDS (2% (w/v) SDS is completely inhibitory for tannase activity); Aspergillus awamori [Yao 2014b]
- SDS (at 0.01% of concentration 15% inhibition after 60 min at 30°C); Aspergillus niger [Mata-Gomez 2009]
- SDS (complete inactivation); Talaromyces variabilis [Sharma 2007]
- Sn2+; Hypocreales sp. [Yao 2014b]
- Sn2+ (inhibits both isozymes TAH I and TAH II); Hypocreales sp. [Kasieczka-Burnecka 2007]
- Sodium azide; Bacillus subtilis, Enterobacter cloacae [Jana 2014]
- Sodium azide (82.8% residual activity at 1 mM); Aspergillus heteromorphus [Chhokar 2010b]
- Sodium azide 36% inhibition at 1 mM; Paecilomyces variotii [Battestin 2007a]
- Sodium bisulfite (81.3% residual activity at 1 mM); Aspergillus heteromorphus [Chhokar 2010b]
- Sodium bisulfite 25% inhibition at 1 mM; Paecilomyces variotii [Battestin 2007a]
- sodium cholate; Talaromyces variabilis [Sharma 2007]
- sodium cholate (52.6% residual activity at 1 mM); Talaromyces variabilis [Sharma 2008]
- sodium dodecyl sulphate (inhibits isozyme TAH II); Hypocreales sp. [Kasieczka-Burnecka 2007]
- sodium lauryl sulfate; Rhizopus arrhizus [Kar 2003]
- sodium lauryl sulfate (above 2%); Aspergillus awamori [Mahapatra 2005]
- Sodium thioglycolate; Aspergillus fischeri, Aspergillus flavus, Aspergillus japonicus, Aspergillus niger, Aspergillus oryzae, Bacillus subtilis, Enterobacter cloacae [Aguilar 2001, Jana 2014]
- Sodium thioglycolate (83.1% residual activity at 1 mM); Aspergillus heteromorphus [Chhokar 2010b]
- soybean extract (inhibits at 0.05-1.0% w/v); Rhizopus arrhizus [Kar 2003]
- tetrahydrofuran (at 60% of concentration, completely inhibits activity at 30°C); Aspergillus niger [Mata-Gomez 2009]
- tetrahydrofuran (complete inactivation); Talaromyces variabilis [Sharma 2007]
- Toluene; Talaromyces variabilis [Sharma 2007]
- Toluene (gradual decrease in activity with increasing concentration, at 60%, activity is reduced to 28.49%); Aspergillus awamori [Chhokar 2010a]
- Triton X 100 (1 mM inhibits activity by 20%); Lactiplantibacillus plantarum [Curiel 2009]
- Triton X-100; Rhizopus arrhizus, Aspergillus foetidus, Bacillus subtilis, Enterobacter cloacae, Lactiplantibacillus plantarum, Hypocreales sp. [Kar 2003, Mukherjee 2006, Jana 2014, Yao 2014b]
- Triton X-100 (21.9% inhibition at 1% (v/v)); Aspergillus heteromorphus [Chhokar 2010b]
- Triton X-100 (32% inhibition at 1 mM); Lactiplantibacillus plantarum [Rodriguez 2008]
- Triton X-100 (78% residual activity at 1 mM); Streptococcus gallolyticus [Jimenez 2014b]
- Triton X-100 (inhibits both isozymes TAH I and TAH II); Hypocreales sp. [Kasieczka-Burnecka 2007]
- Triton X-100 48% inhibition at 1% v/v; Paecilomyces variotii [Battestin 2007a]
- Tween (1 mM inhibits activity by 20%); Lactiplantibacillus plantarum [Curiel 2009]
- Tween 20; Enterobacter cloacae, Hypocreales sp. [Jana 2014, Yao 2014b]
- Tween 20 (30.8% inhibition at 1% (v/v)); Aspergillus heteromorphus [Chhokar 2010b]
- Tween 20 (inhibits both isozymes TAH I and TAH II); Hypocreales sp. [Kasieczka-Burnecka 2007]
- Tween 20 30% inhibition at 1% v/v; Paecilomyces variotii [Battestin 2007a]
- Tween 40 (activation up to 0.05% v/v, complete inhibition at 0.6% v/v; activation up to 0.4% v/v, complete inhibition at 0.6% v/v); Rhizopus arrhizus [Kar 2003]
- Tween 60; Bacillus subtilis, Hypocreales sp. [Jana 2014, Yao 2014b]
- Tween 60 (complete inhibition at 1% v/v); Rhizopus arrhizus [Kar 2003]
- Tween 60 (inhibits both isozymes TAH I and TAH II); Hypocreales sp. [Kasieczka-Burnecka 2007]
- Tween 80; Bacillus subtilis, Enterobacter cloacae, Lactiplantibacillus plantarum, Hypocreales sp. [Jana 2014, Yao 2014b]
- Tween 80 (27.4% inhibition at 1% (v/v)); Aspergillus heteromorphus [Chhokar 2010b]
- Tween 80 (47% residual activity at 1 mM); uncultured bacterium [Yao 2011]
- Tween 80 (at 0.01% of concentration 35% inhibition after 5 min at 30°C); Aspergillus niger [Mata-Gomez 2009]
- Tween 80 (inhibits both isozymes TAH I and TAH II); Hypocreales sp. [Kasieczka-Burnecka 2007]
- Tween 80 30% inhibition at 1% v/v; Paecilomyces variotii [Battestin 2007a]
- Tween-20 (at 0.01% v/v); Aspergillus fumigatus [Cavalcanti 2018]
- Tween-60 (complete inactivation); Talaromyces variabilis [Sharma 2007]
- Tween-80 (complete inactivation); Talaromyces variabilis [Sharma 2007]
- Urea; Lactiplantibacillus plantarum [Jana 2014]
- Urea (1 mM inhibits activity by 52%); Lactiplantibacillus plantarum [Curiel 2009]
- Urea (35% residual activity at 1 mM); Streptococcus gallolyticus [Jimenez 2014b]
- Urea (above 3 M); Aspergillus awamori [Mahapatra 2005]
- Urea (at 1.5 M maximal enhancement of activity, at 3 M 50% inhibition); Rhizopus arrhizus [Kar 2003]
- Urea (slightly activates the enzyme at 0.5 M, but inhibits at higher concentration, 50% inhibition at 3 M); Aspergillus foetidus, Rhizopus arrhizus [Mukherjee 2006]
- Urea (the enzyme is partially inhibited by but not significantly affected (91.4% residual activity at 1 mM)); Lactiplantibacillus plantarum [Ueda 2014]
- Urea (the enzyme is partially inhibited by but not significantly affected (96.9% residual activity at 1 mM)); Lactiplantibacillus paraplantarum [Ueda 2014]
- Urea (urea concentrations higher than 3 M are completely inhibitory for tannase activity); Aspergillus awamori [Yao 2014b]
- Zn2+; Aspergillus fischeri, Aspergillus flavus, Aspergillus japonicus, Aspergillus niger, Aspergillus oryzae, Aspergillus foetidus, Rhizopus arrhizus, Bacillus subtilis, Escherichia coli, Lactiplantibacillus plantarum, Hypocreales sp. [Aguilar 2001, Sabu 2005, Mukherjee 2006, Renovato 2011, Jana 2014, Yao 2014b]
- Zn2+ (1 mM inhibits activity by 18%); Lactiplantibacillus plantarum [Curiel 2009]
- Zn2+ (10% residual activity at 1 mM); Streptococcus gallolyticus [Jimenez 2014b]
- Zn2+ (11% inhibition at 10 mM); Aspergillus oryzae [Abdel-Naby 2016]
- Zn2+ (22% inhibition at 1 mM); Kluyveromyces marxianus [Mahmoud 2018]
- Zn2+ (25.2% residual activity at 1 mM); Lactiplantibacillus pentosus [Ueda 2014]
- Zn2+ (30.54% residual activity at 20 mM); Aspergillus awamori [Beena 2010]
- Zn2+ (37% inhibition at 1 mM); Bacillus pumilus [Liang 2020]
- Zn2+ (41% inhibition at 20 mM, noncompetitive); Aspergillus niger [Bhardwaj 2003]
- Zn2+ (46.1% residual activity at 1 mM); Lactiplantibacillus plantarum [Ueda 2014]
- Zn2+ (80% residual activity at 5 mM); Aspergillus heteromorphus [Chhokar 2010b]
- Zn2+ (95.4% residual activity at 1 mM); Lactiplantibacillus paraplantarum [Ueda 2014]
- Zn2+ (about 65% residual activity at 1 mM); Lactiplantibacillus plantarum [Jimenez 2014a]
- Zn2+ (ca. 10% inhibition after 5 min and 60 min of incubation at 30°C and pH 5); Aspergillus niger [Mata-Gomez 2009]
- Zn2+ (competitive inhibition at 1 mM, 21.3% remaining activity); Rhizopus arrhizus [Kar 2003]
- Zn2+ (competitive inhibitor); Fusarium subglutinans [Hamdy 2008]
- Zn2+ (inhibits at 5-10 mM); Staphylococcus lugdunensis [Chaitanyakumar 2016]
- Zn2+ (inhibits both isozymes TAH I and TAH II); Hypocreales sp. [Kasieczka-Burnecka 2007]
- Zn2+ (mild inhibitory effect); Aspergillus niger [Yao 2014b]
- Zn2+ (slight reduction in activity in the presence of Zn2+); Aspergillus foetidus [Naidu 2008a]

References:
[Aoki 1976b] Aoki, K.; Shinke, R.; Nishira, H. Purification and some properties of yeast tannase (1976), Agric. Biol. Chem., 40, 79-85.
[Iibuchi 1972] Iibuchi, S.; Minoda, Y.; Yamada, K. Hydrolizing pathway, substrate specificity and inhibition of tannin acyl hydrolase of Asp. oryzae No. 7 (1972), Agric. Biol. Chem., 36, 1553-1562.
[Iibuchi 1968] Iibuchi, S.; Minoda, Y.; Yamada, K. Studies on tannin acyl hydrolase of microorganisms. Part III. Purification of the enzyme and some proporties of it (1968), Agric. Biol. Chem., 32, 803-809.
[Yamada 1968b] Yamada, H.; Adachi, O.; Watanabe, M.; Ogata, K. Tannase (tannin acyl hydrolase), a typical serine esterase (1968), Agric. Biol. Chem., 32, 257-258.
[Barthomeuf 1994] Barthomeuf, C.; Regerat, F.; Pourrat, H. Production, purification and characterization of a tannase from Aspergillus niger LCF 8 (1994), J. Ferment. Bioeng., 77, 320-323.
[Aguilar 2001] Aguilar, C.N.; Gutierrez-Sanchez, G. Review: sources, properties, applications and potential uses of tannin acyl hydrolase (2001), Food Sci. Technol. Int., 7, 373-382.
[Banerjee 2001] Banerjee, D.; Mondal, K.C.; Pati, B.R. Production and characterization of extracellular and intracellular tannase from newly isolated Aspergillus aculeatus DBF 9 (2001), J. Basic Microbiol., 41, 313-318.
[Bhardwaj 2003] Bhardwaj, R.; Singh, B.; Bhat, T.K. Purification and characterization of tannin acyl hydrolase from Aspergillus niger MTCC 2425 (2003), J. Basic Microbiol., 43, 449-461.
[Kar 2003] Kar, B.; Banerjee, R.; Bhattacharyya, B.C. Effect of additives on the behavioural properties of tannin acyl hydrolase (2003), Proc. Biochem., 38, 1285-1293.
[Sabu 2005] Sabu, A.; Kiran, G.S.; Pandey, A. Purification and characterization of tannin acyl hydrolase from Aspergillus niger ATCC 16620 (2005), Food Technol. Biotechnol., 43, 133-138.
[Mahapatra 2005] Mahapatra, K.; Nanda, R.K.; Bag, S.S.; Banerjee, R.; Pandey, A.; Szakacs, G. Purification, characterization and some studies on secondary structure of tannase from Aspergillus awamori Nakazawa (2005), Process Biochem., 40, 3251-3254.
[Kasieczka-Burnecka 2007] Kasieczka-Burnecka, M.; Kuc, K.; Kalinowska, H.; Knap, M.; Turkiewicz, M. Purification and characterization of two cold-adapted extracellular tannin acyl hydrolases from an Antarctic strain Verticillium sp. P9 (2007), Appl. Microbiol. Biotechnol., 77, 77-89.
[Sharma 2007] Sharma, S.; Agarwal, L.; Saxena, R.K. Purification, immobilization and characterization of tannase from Penicillium variable (2007), Biores. Technol., 99, 2544-2551.
[Battestin 2007a] Battestin, V.; Macedo, G.A. Effects of temperature, pH and additives on the activity of tannase produced by Paecilomyces variotii (2007), Electron. J. Biotechnol., 10, 191-199.
[Rodriguez 2008] Rodriguez, H.; de Las Rivas, B.; Gomez-Cordoves, C.; Munoz, R. Characterization of tannase activity in cell-free extracts of Lactobacillus plantarum CECT 748(T) (2008), Int. J. Food Microbiol., 121, 92-98.
[Li 2006] Li, M.; Kai, Y.; Qiang, H.; Dongying, J. Biodegradation of gallotannins and ellagitannins (2006), J. Basic Microbiol., 46, 68-84.
[Mukherjee 2006] Mukherjee, G.; Banerjee, R. Effects of temperature, pH and additives on the activity of tannase produced by a co-culture of Rhizopus oryzae and Aspergillus foetidus (2006), World J. Microbiol. Biotechnol., 22, 207-212.
[Yu 2007] Yu, X.; Li, Y.; Zhou, S.; Zheng, Y. Synthesis of propyl gallate by mycelium-bound tannase from Aspergillus niger in organic solvent (2007), World J. Microbiol. Biotechnol., 23, 1091-1098.
[Sharma 2008] Sharma, S.; Agarwal, L.; Saxena, R.K. Purification, immobilization and characterization of tannase from Penicillium variable (2008), Bioresour. Technol., 99, 2544-2551.
[Naidu 2008a] Naidu, R.B.; Saisubramanian, N.; Selvakumar, D.; Janardhanan, S.; Puvanakrishnan, R. Partial purification of tannase from Aspergillus foetidus by aqueous two phase extraction and its characterization (2008), Curr. Trends Biotechnol. Pharm., 2, 201-207.
[Chhokar 2010a] Chhokar, V.; Sangwan, M.; Beniwal, V.; Nehra, K.; Nehra, K.S. Effect of additives on the activity of tannase from Aspergillus awamori MTCC9299 (2010), Appl. Biochem. Biotechnol., 160, 2256-2264.
[Curiel 2009] Curiel, J.A.; Rodriguez, H.; Acebron, I.; Mancheno, J.M.; De Las Rivas, B.; Munoz, R. Production and physicochemical properties of recombinant Lactobacillus plantarum tannase (2009), J. Agric. Food Chem., 57, 6224-6230.
[Mata-Gomez 2009] Mata-Gomez, M.; Rodriguez, L.V.; Ramos, E.L.; Renovato, J.; Cruz-Hernandez, M.A.; Rodriguez, R.; Contreras, J.; Aguilar, C.N. A novel tannase from the xerophilic fungus Aspergillus niger GH1 (2009), J. Microbiol. Biotechnol., 19, 987-996.
[Hamdy 2008] Hamdy, H. Purification and characterisation of a newly isolated stable long-life Tannase produced by F. subglutinans (Wollenweber and Reinking) Nelson et al (2008), J. Pharm. Innov., 3, 142-151.
[Boeer 2009] Boeer, E.; Bode, R.; Mock, H.P.; Piontek, M.; Kunze, G. Atan1p-an extracellular tannase from the dimorphic yeast Arxula adeninivorans: molecular cloning of the ATAN1 gene and characterization of the recombinant enzyme (2009), Yeast, 26, 323-337.
[Renovato 2011] Renovato, J.; Gutierrez-Sanchez, G.; Rodriguez-Duran, L.V.; Bergman, C.; Rodriguez, R.; Aguilar, C.N. Differential properties of Aspergillus niger tannase produced under solid-state and submerged fermentations (2011), Appl. Biochem. Biotechnol., 165, 382-395.
[Chhokar 2010b] Chhokar, V.; Seem, S.; Beniwal, V.; Salar, R.; Nehra, K.; Kumar, A.; Rana, J. Purification and characterization of extracellular tannin acyl hydrolase from Aspergillus heteromorphus MTCC 8818 (2010), Biotechnol. Bioprocess Eng., 15, 793-799.
[Fernandez-Lorente 2011] Fernandez-Lorente, G.; Bolivar, J.; Rocha-Martin, J.; Curiel, J.; Munoz, R.; De Las Rivas, B.; Carrascosa, A.; Guisan, J. Synthesis of propyl gallate by transesterification of tannic acid in aqueous media catalysed by immobilised derivatives of tannase from Lactobacillus plantarum (2011), Food Chem., 128, 214-217.
[Yao 2011] Yao, J.; Fan, X.J.; Lu, Y.; Liu, Y.H. Isolation and characterization of a novel tannase from a metagenomic library (2011), J. Agric. Food Chem., 59, 3812-3818.
[Beena 2010] Beena, P.S.; Soorej, M.B.; Elyas, K.K.; Sarita, G.B.; Chandrasekaran, M. Acidophilic tannase from marine Aspergillus awamori BTMFW032 (2010), J. Microbiol. Biotechnol., 20, 1403-1414.
[Goncalves 2011] Goncalves, H.; Riul, A.; Terenzi, H.; Jorge, J.; Guimaraes, L. Extracellular tannase from Emericella nidulans showing hypertolerance to temperature and organic solvents (2011), J. Mol. Catal. B, 71, 29-35.
[Jimenez 2014a] Jimenez, N.; Esteban-Torres, M.; Mancheno, J.M.; de Las Rivas, B.; Munoz, R. Tannin degradation by a novel tannase enzyme present in some Lactobacillus plantarum strains (2014), Appl. Environ. Microbiol., 80, 2991-2997.
[Jimenez 2014b] Jimenez, N.; Barcenilla, J.M.; de Felipe, F.L.; de Las Rivas, B.; Munoz, R. Characterization of a bacterial tannase from Streptococcus gallolyticus UCN34 suitable for tannin biodegradation (2014), Appl. Microbiol. Biotechnol., 98, 6329-6337.
[Jana 2014] Jana, A.; Halder, S.K.; Banerjee, A.; Paul, T.; Pati, B.R.; Mondal, K.C.; Das Mohapatra, P.K. Biosynthesis, structural architecture and biotechnological potential of bacterial tannase: a molecular advancement (2014), Biores. Technol., 157, 327-340.
[Ueda 2014] Ueda, S.; Nomoto, R.; Yoshida, K.; Osawa, R. Comparison of three tannases cloned from closely related Lactobacillus species: L. plantarum, L. paraplantarum, and L. pentosus (2014), BMC Microbiol., 14, 87.
[Yao 2014a] Yao, J.; Chen, Q.; Zhong, G.; Cao, W.; Yu, A.; Liu, Y. Immobilization and characterization of tannase from a metagenomic library and its use for removal of tannins from green tea infusion (2014), J. Microbiol. Biotechnol., 24, 80-86.
[Ren 2013] Ren, B.; Wu, M.; Wang, Q.; Peng, X.; Wen, H.; McKinstry, W.J.; Chen, Q. Crystal structure of tannase from Lactobacillus plantarum (2013), J. Mol. Biol., 425, 2737-2751.
[Yao 2014b] Yao, J.; Guo, G.; Ren, G.; Liu, Y. Production, characterization and applications of tannase (2014), J. Mol. Catal. B, 101, 137-147.
[Cavalcanti 2018] Cavalcanti, R.M.F.; Jorge, J.A.; Guimaraes, L.H.S. Characterization of Aspergillus fumigatus CAS-21 tannase with potential for propyl gallate synthesis and treatment of tannery effluent from leather industry (2018), 3 Biotech, 8, 270 .
[Chaitanyakumar 2016] Chaitanyakumar, A.; Anbalagan, M. Expression, purification and immobilization of tannase from Staphylococcus lugdunensis MTCC 3614 (2016), AMB Express, 6, 89 .
[Mahmoud 2018] Mahmoud, A.E.; Fathy, S.A.; Rashad, M.M.; Ezz, M.K.; Mohammed, A.T. Purification and characterization of a novel tannase produced by Kluyveromyces marxianus using olive pomace as solid support, and its promising role in gallic acid production (2018), Int. J. Biol. Macromol., 107, 2342-2350 .
[Abdel-Naby 2016] Abdel-Naby, M.A.; El-Tanash, A.B.; Sherief, A.D. Structural characterization, catalytic, kinetic and thermodynamic properties of Aspergillus oryzae tannase (2016), Int. J. Biol. Macromol., 92, 803-811 .
[Liu 2018] Liu, F.; Wang, B.; Ye, Y.; Pan, L. High level expression and characterization of tannase tan7 using Aspergillus niger SH-2 with low-background endogenous secretory proteins as the host (2018), Protein Expr. Purif., 144, 71-75 .
[Kim 2019] Kim, M.; Kim, D.; Gebru, Y.; Kim, G.; Kim, D.; Kim, J.; Han, H.; Kim, M. Partial purification and characterization of a thermostable mushroom tannase induced during solid state fermentation of Toxicodendron vernicifluum stem bark by Fomitella fraxinea (2019), Biocatal. Agricult. Biotechnol., 20, 101177.
[Liang 2020] Liang, W.; Xiong, T.; Wang, X.; Deng, H.; Bai, Y.; Fan, T.P.; Zheng, X.; Cai, Y. A novel feruloyl esterase with high rosmarinic acid hydrolysis activity from Bacillus pumilus W3 (2020), Int. J. Biol. Macromol., 161, 525-530.